Organism: Salmonella agona (strain SL483)

Sub-pathway: 1,4-dihydroxy-2-naphthoate from chorismate
Step 2 of 7: 2-succinyl-5-enolpyruvyl-6-hydroxy-3-cyclohexene-1-carboxylate synthase, gene menD (SeAg_B2445), UniProt B5EZI8, EC 2.2.1.9
  isochorismate + 2-oxoglutarate + H(+) = 5-enolpyruvoyl-6-hydroxy-2-succinyl-cyclohex-3-ene-1-carboxylate + CO2 [RHEA:25593]
  Cofactors: Mg(2+), Mn(2+), thiamine diphosphate
  Function: Catalyzes the thiamine diphosphate-dependent decarboxylation of 2-oxoglutarate and the subsequent addition of the resulting succinic semialdehyde-thiamine pyrophosphate anion to isochorismate to yield 2-succinyl-5-enolpyruvyl-6-hydroxy-3-cyclohexene-1-carboxylate (SEPHCHC).
  Evidence for the pathway: by sequence model
Step 3 of 7: 2-succinyl-6-hydroxy-2,4-cyclohexadiene-1-carboxylate synthase, gene menH (SeAg_B2444), UniProt B5EZI7, EC 4.2.99.20
  5-enolpyruvoyl-6-hydroxy-2-succinyl-cyclohex-3-ene-1-carboxylate = (1R,6R)-6-hydroxy-2-succinyl-cyclohexa-2,4-diene-1-carboxylate + pyruvate [RHEA:25597]
  Evidence for the pathway: by sequence model
Step 4 of 7: o-succinylbenzoate synthase, gene menC (SeAg_B2442), UniProt B5EZI5, EC 4.2.1.113
  (1R,6R)-6-hydroxy-2-succinyl-cyclohexa-2,4-diene-1-carboxylate = 2-succinylbenzoate + H2O [RHEA:10196]
  Cofactors: a divalent metal cation
  Evidence for the pathway: by sequence model

Pathway: 1,4-dihydroxy-2-naphthoate biosynthesis (quinol/quinone metabolism) in Salmonella agona (strain SL483).
